SynGO synapse annotation of Tafa4
Organism: Mus musculus
Type: Gene Ontology causal activity model
Rationale: Figure 2k: immunogold EM of mouse DRG neurons showed chemokine-like secreted protein TAFA4 localized at the membranes of synaptic vesicles, in a presynaptic terminal where some vesicles were stained for VGLUT3.. Experimental description: mice were used for all experiments. "Sixteen TAFA4Venus heterozygous (±) knock in mice", "Twelve 3-week-old GINIP mice", Six CD1 mice (n = 3 for LM; n = 3 for EM), as control animals to verify peptidergic and non-peptidergic marker expression in genetically unmodified animals.
Gene products: Tafa4

Annotated activities:
1. activity of Tafa4 [electron microscopy, immunodetection assay: PMID 32306148]
   occurs in: synaptic vesicle membrane (part of glutamatergic synapse (part of dorsal root ganglion)) [PMID 32306148]